MNXR111702: R08123

Reaction: 3-fluorocatechol = 6-Fluorocyclohexadiene-cis,cis-1,2-diol-1-carboxylate
Not balanced or not checked.
Compounds:
- 3-fluorocatechol (MNXM4986; chebi:39876), C6H5FO2, charge 0, SMILES OC1=CC=CC(F)=C1O
- 6-Fluorocyclohexadiene-cis,cis-1,2-diol-1-carboxylate (MNXM6949; chebi:80523), C7H7FO4, charge 0, SMILES O=C(O)[C@@]1(O)C(F)=CC=C[C@@H]1O
EC numbers: 1.3.1.-

The same reaction in each source database:
- KEGG R08123: 6-Fluorocyclohexadiene-cis,cis-1,2-diol-1-carboxylate <=> 3-Fluorocatechol
- ModelSEED rxn07911 (R08123): 6-Fluorocyclohexadiene-cis,cis-1,2-diol-1-carboxylate = 3-Fluorocatechol
